# Vildagliptin Predicted Metabolism Pathway new (PW176162)

Organism: Homo sapiens
Category: Metabolic

## Summary
Metabolites of Vildagliptin are predicted with biotransformer.

## Proteins
Cytochrome P450 3A4 (CYP3A4, P08684)

## Compounds and other labels in the diagram
Liver; Vildagliptin

## References
PMID 35536252